AT3G29110, putative terpenoid synthase 16 (Arabidopsis thaliana)

Lipid-related gene in the LIPID MAPS Proteome Database (LMP011220). Gene ID 822559. UniProt Q9LVP7.

Alternate names: putative terpenoid synthase 16
EC Number: 4.2.3.-
Domains: Isoprenoid synthase domain; Terpene synthase, N-terminal domain; Terpene synthase, metal-binding domain; Terpenoid cyclases/protein prenyltransferase alpha-alpha toroid